Organism: Cupriavidus taiwanensis
Source: RegPrecise 3
Regulator type: Transcription factor
Size: 4 genes in 2 operons
Method: comparative genomics reconstruction; positions are relative to the first gene's start codon

Regulated operons:
- yciC-RALTA_A0135-omr. Site: AATTCGCAACCTTGTTGCAACAG at -76 (score 5.9). Genes: yciC (RALTA_A0136): Putative zinc chaperone, COG0523 family; RALTA_A0135: hypothetical transmembrane protein; omr (RALTA_A0134): predicted zinc-related TonB-dependent outer membrane transporter.
- zip. Site: TTATTGCAACATTGTTGCGTTTG at -35 (score 6.4). Genes: zip (RALTA_A2241): Zinc transporter, ZIP family.

Regulon: Zur regulon
Biological process: Zinc homeostasis
Effector: Zinc ion, (Zn2+)
Regulator family: FUR
Regulator locus tag: RALTA_A0139
Regulog: Zur - Ralstonia
